Pathway figure: THE INFLAMMATORY RESPONSE IN STROKE.
Paper: THE INFLAMMATORY RESPONSE IN STROKE. Qing Wang, et al. J Neuroimmunol. ;184(1-2):53-68. PMC1868538, Figure 2
Candidate Homo sapiens genes, from OCR of the figure and alias matching: HPGDS, PLCB2, PLCB4, PLCB3, PLCB1, PLCE1, PLCZ1, COX10, COX7A2, COX7B, COX8A, PLA2G10, PLA2G12B, PLA2G4C, PLCD3, ALOX5, COX17, COX6A1, COX4I2, PLCD4, PLA2G2F, PLA2G6, PLA2G12A, COX5A, PLA2G2D, PLA2G2E, COX11, PLA2G4D, PLCG2, COX7A1, COX8C, COX5B, PLA2G2A, PLA2G4A, PLA2G7, PLCD1, PLCG1, COX15, COX6B1, COX4I1, PLA2G1B, PLA2G3, PLA2G5, COX7B2, COX6A2, COX6B2, PLA2G2C

Caption: In the setting of cerebral ischemia, excess intracellular calcium (Cai2+) activates various lipases, including phospholipase A2 (PLA2) and phospholipase C (PLC) which breakdown both intracellular and membrane phospholipids and release arachidonic acid (AA). Both the cyclooxygenase (COX) and 5-lipoxygenase (5-LOX) pathways are activated. The COX pathway converts AA to prostaglandin H2 (PGH2), a precursor prostaglandin. PGH2 is then metabolized to various eicosanoids, including prostacyclin (PGI2), thromboxane A2 (TXA2), prostaglandin E2 and prostaglandin D2. Eicosanoid family members have been shown to exert potent effect on brain vasomotor regulation and increase microvascular and BBB permeability. In the brain, they can act as neutrophil chemoattractants. AA can be also converted to 5-hydroperoxyeicosatetraenoic acid (5-HPETE) by LOX-5. 5-HPETE is then metabolized to leukotriene A4 (LTA4) and B4 (LTB4). LTA4 is a precursor of cysteinyl leukotrienes (cysLTs). cysLTs are converted sequentially to leukotriene C4 (LTC4), leukotriene D4 (LTD4), leukotriene E4 (LTE4). Leukotrienes play multiple roles to mediate events such as chemoattraction, brain edema and BBB permeability.
